Reaction: (2-Aminobenzoyl)acetate <=> 2-Hydroxylaminobenzoylacetate
KEGG reaction R13729

Equation
(2-Aminobenzoyl)acetate <=> 2-Hydroxylaminobenzoylacetate

Substrate-product pairs
* (2-Aminobenzoyl)acetate / 2-Hydroxylaminobenzoylacetate (RC01760)

Pathways
* Phenazine biosynthesis (map00405)
* Biosynthesis of secondary metabolites (map01110)

Orthologs
* 2-aminobenzoylacetate monooxygenase (pqsL, K18004)

Comment
* unclear reaction
* flavin-dependent monooxygenase

References
* Drees SL et al. PqsL uses reduced flavin to produce 2-hydroxylaminobenzoylacetate, a preferred  PqsBC substrate in alkyl quinolone biosynthesis in Pseudomonas aeruginosa. J Biol Chem 293:9345-9357 (2018) PMID:29669807
